pectic polysaccharide degradation locus of Bacteroides thetaiotaomicron VPI-5482 (PUL0713)
============================================================

Experimentally studied polysaccharide utilization locus (dbCAN-PUL).
Substrate: pectic polysaccharide
Direction: degradation
Organism: Bacteroides thetaiotaomicron VPI-5482
Genome: NC_004663.1, 4625680-4628579
Loci: BT_RS18030-BT_RS18045 (BT3571-BT3575)
Evidence: growth assay, RNA-seq, qPCR
PMID: 37451376

Genes in order:

BT_RS18030, 1-357 (+): DUF3244 domain-containing protein
BT_RS18035, 552-1316 (+): hypothetical protein
BT_RS18040, 1754-2401 (+): hypothetical protein
BT_RS18045, 2526-2900 (+): hypothetical protein